Candidate Homo sapiens genes, from OCR of the figure and alias matching: APC, COPD, IFNG, CD4, IFNAR2, TNFSF10, PNP

Caption: MetaCore pathway analysis of the coexpression gene network of proteasome 20S subunit alpha 4 (PSMA4) in breast cancer patients. We used the MetaCore platform to analyze genes coexpressed with PSMA4 from the associated METABRIC and TCGA datasets, and downstream pathway analyses revealed that “Immune response_IFN-alpha and beta signaling via JAK/STAT” participates in breast cancer development.
Paper: Prognostic and Genomic Analysis of Proteasome 20S Subunit Alpha (PSMA) Family Members in Breast Cancer. Chung-Chieh Chiao, et al. Diagnostics (Basel). 2021 Dec;11(12):2220. PMC8699889, F8
Pathway figure: Prognostic and Genomic Analysis of Proteasome 20S Subunit Alpha (PSMA) Family Members in Breast Cancer
